Organism: Homo sapiens
Source: CORUM
Cell line: HEK-293 cells
Purification: coimmunoprecipitation
Reference: PMID 16000296

Subunits (2):
- GOLGA7 (golgin A7): Golgin subfamily A member 7
- ZDHHC9 (zDHHC palmitoyltransferase 9): Palmitoyltransferase ZDHHC9

Complex: GOLGA7-ZDHHC9 complex
Synonyms: GCP16-DHHC9 complex
Functions: Golgi apparatus; acyltransferase activity; protein palmitoylation
